MNXR114417: reaction in the MetaNetX namespace

Reaction: bacteriohopanetetrol glucosamine + H(+) + acetate = Bacteriohopanetetrol-acetylglucosamine + H2O
Mass and charge balanced.
Compounds:
- bacteriohopanetetrol glucosamine (MNXM164575; chebi:132143), C41H73NO8, charge 0, SMILES C[C@H](CC[C@@H](O)[C@@H](O)[C@@H](O)CO[C@@H]1O[C@H](CO)[C@@H](O)[C@H](O)[C@H]1N)[C@H]1CC[C@]2(C)[C@H]3CC[C@@H]4[C@@]5(C)CCCC(C)(C)[C@@H]5CC[C@@]4(C)[C@]3(C)CC[C@@H]12
- H(+) (MNXM1; mnx:PROTON), H, charge 1, SMILES [H+]
- acetate (MNXM26; chebi:30089), C2H3O2, charge -1, SMILES CC(=O)[O-]
- Bacteriohopanetetrol-acetylglucosamine (MNXM164576; keggC:C21120), C43H75NO9, charge 0, SMILES CC(=O)N[C@H]1[C@H](OC[C@H](O)[C@H](O)[C@H](O)CC[C@@H](C)[C@H]2CC[C@]3(C)[C@H]4CC[C@@H]5[C@@]6(C)CCCC(C)(C)[C@@H]6CC[C@@]5(C)[C@]4(C)CC[C@@H]23)O[C@H](CO)[C@@H](O)[C@@H]1O
- H2O (WATER; mnx:WATER), H2O, charge 0, SMILES [H]O[H]

The same reaction in each source database:
- KEGG R11116: Bacteriohopanetetrol-acetylglucosamine + H2O <=> Bacteriohopanetetrol-glucosamine + Acetate
